Click chemistry–enabled CRISPR screening reveals GSK3 as a regulator of PLD signaling
Click chemistry–enabled CRISPR screening reveals GSK3 as a regulator of PLD signaling. Timothy W. Bumpus, et al. Proc Natl Acad Sci U S A. 2021 Nov 30;118(48):e2025265118. PMC8640934, F1

Combining pooled CRISPRi screening with bioorthogonal labeling to visualize phospholipase D signaling. (A) Scheme for pooled CRISPR screening based on bioorthogonal labeling to uncover regulators of the pathway of interest targeted by the bioorthogonal labeling step. (B) PLD-mediated PA synthesis and IMPACT method for detecting PLD activity. Top arrow: PLD signaling involves hydrolysis of phosphatidylcholine to generate the lipid second messenger PA. Bottom arrow: IMPACT as a means to generate fluorescent reporters of PLD signaling. IMPACT takes advantage of PLD-catalyzed transphosphatidylation with 3-azidopropanol followed by click chemistry tagging via strain-promoted azide-alkyne cycloaddition with a fluorescent cyclooctyne reagent (BCN-BODIPY) to generate fluorescent phosphatidyl alcohol reporters to enable FACS-based enrichment of cells based on their PLD activity.
